NOPCHAP1 (Homo sapiens): relations recorded in Comparative Toxicogenomics Database
Gene-to-gene relations here were derived automatically, often by joining two papers through a shared chemical. They need not mean that one gene acts on the other.

NOPCHAP1 has its state changed by AQP7 [PMID 11972053, 32406909]; AQP9 [PMID 11972053, 19341753, 32406909]; AS3MT [PMID 28537708, 32406909]; CTSL [PMID 23968587, 32406909]; GSTO1 [PMID 16930657, 32406909]; PNP [PMID 12928150, 19248796, 32406909]; SLCO1B1 [PMID 16479312, 32406909].
NOPCHAP1 is affected by 2-palmitoylglycerol [PMID 37199045]; FR900359 [PMID 37730182]; Lactic Acid [PMID 30851411]; N(alpha)-methyl-L-tryptophan [PMID 31054353]; aflatoxin B1 [PMID 19770486, 21632981, 21641981, 22100608, 27153756]; aristolochic acid A [PMID 33212167]; arsenite(3-) [PMID 32406909]; benzo[a]pyrene [PMID 20106945, 21632981, 22228805, 26238291]; bisphenol A [PMID 29275510, 33296240]; calcitriol [PMID 21592394]; cisplatin [PMID 19561079, 27392435]; cyclosporin A [PMID 25562108]; cylindrospermopsin [PMID 24921660]; ethyl methanesulfonate [PMID 23649840]; formaldehyde [PMID 23649840]; methyl methanesulfonate [PMID 23649840]; methylmercury chloride [PMID 28001369]; perfluorononanoic acid [PMID 32588087]; potassium dichromate [PMID 23718831]; temozolomide [PMID 31758290]; testosterone [PMID 21592394]; urethane [PMID 28818685].
NOPCHAP1 is in a complex with G3BP1.